Organism: Streptococcus suis (strain 05ZYH33)

Sub-pathway: 7,8-dihydroneopterin triphosphate from GTP
Step 1 of 1: GTP cyclohydrolase 1, gene folE (SSU05_1144), UniProt A4VVH1, EC 3.5.4.16
  GTP + H2O = 7,8-dihydroneopterin 3'-triphosphate + formate + H(+) [RHEA:17473]
  Evidence for the pathway: by sequence model

Pathway: 7,8-dihydroneopterin triphosphate biosynthesis (cofactor biosynthesis) in Streptococcus suis (strain 05ZYH33).
